LPS lipid A biosynthesis in Yersinia pseudotuberculosis serotype IB (strain PB1/+)

Class: Bacterial outer membrane biogenesis

Member: Bifunctional protein GlmU, gene glmU (YPTS_4182), UniProt B2K849, EC 2.7.7.23, 2.3.1.157
  alpha-D-glucosamine 1-phosphate + acetyl-CoA = N-acetyl-alpha-D-glucosamine 1-phosphate + CoA + H(+) [RHEA:13725]
  N-acetyl-alpha-D-glucosamine 1-phosphate + UTP + H(+) = UDP-N-acetyl-alpha-D-glucosamine + diphosphate [RHEA:13509]
  Cofactors: Mg(2+)
  Location: Cytoplasm
  Function: Catalyzes the last two sequential reactions in the de novo biosynthetic pathway for UDP-N-acetylglucosamine (UDP-GlcNAc). The C-terminal domain catalyzes the transfer of acetyl group from acetyl coenzyme A to glucosamine-1-phosphate (GlcN-1-P) to produce N-acetylglucosamine-1-phosphate (GlcNAc-1-P), which is converted into UDP-GlcNAc by the transfer of uridine 5-monophosphate (from uridine 5-triphosphate), a reaction catalyzed by the N-terminal domain.
  Evidence for the pathway: by sequence model
